camk2b2 (ZFIN:ZDB-GENE-090312-34)
Organism: Danio rerio
Type: Gene Ontology causal activity model

Annotated activities:
- camk2b2 has calcium/calmodulin-dependent protein kinase activity [mutant phenotype: PMID 20630945]
- camk2b2 acts causally upstream of or within heart morphogenesis [mutant phenotype: PMID 19345202]
- camk2b2 acts causally upstream of or within protein autophosphorylation [mutant phenotype: PMID 20630945]
- camk2b2 acts causally upstream of or within heart jogging [mutant phenotype: PMID 20630945]
- camk2b2 acts causally upstream of or within embryonic pectoral fin morphogenesis [mutant phenotype: PMID 19345202]